Relations of Homo sapiens TMEM212 in Comparative Toxicogenomics Database, through Pathway Commons

TMEM212 is affected by 5-aza-2'-deoxycytidine [PMID 19194470]; N,N-diethyl-m-toluamide [PMID 27091632]; aflatoxin B1 [PMID 27153756]; fipronil [PMID 27091632]; formaldehyde [PMID 23649840].